homoserine dehydrogenase (hom, PA3736)

Organism: Pseudomonas aeruginosa PAO1
Location: Cytoplasmic
General function: threonine biosynthetic process, cellular amino acid metabolic process, oxidation-reduction process, metabolic process
Specific function: homoserine dehydrogenase activity, oxidoreductase activity, NADP binding, amino acid binding